Pathway: L-tryptophan biosynthesis
Organism: Pseudomonas syringae pv. syringae

Class: Amino-acid biosynthesis

Sub-pathway: L-tryptophan from chorismate
Step 5 of 5: Tryptophan synthase alpha chain, gene trpA, UniProt P34816, EC 4.2.1.20
  (1S,2R)-1-C-(indol-3-yl)glycerol 3-phosphate + L-serine = D-glyceraldehyde 3-phosphate + L-tryptophan + H2O [RHEA:10532]
  Evidence for the pathway: by sequence model
Step 5 of 5: Tryptophan synthase beta chain, gene trpB, UniProt P34817, EC 4.2.1.20
  (1S,2R)-1-C-(indol-3-yl)glycerol 3-phosphate + L-serine = D-glyceraldehyde 3-phosphate + L-tryptophan + H2O [RHEA:10532]
  Cofactors: pyridoxal 5'-phosphate
  Function: The beta subunit is responsible for the synthesis of L-tryptophan from indole and L-serine.
